DHFR (Homo sapiens): relations recorded in HumanCyc
Pathway Commons derived these pairs by rule from the database's reactions. Any PMIDs belong to those reactions, and may not test the pair.

DHFR catalyses a step that follows the step catalysed by GTPBP3 [PMID 6323448, 12011058, 12370316]; MTO1 [PMID 6323448, 12011058, 12370316].
DHFR catalyses a step that precedes the step catalysed by DMGDH [PMID 6180732, 6323448]; FTCD [PMID 6323448, 6504041, 12815595]; MTHFD1 [PMID 1881876, 6323448, 6504041]; MTHFD1L [PMID 6323448, 16171773].